Regulon: CcpB regulon
Species: Listeria seeligeri serovar 1/2b str. SLCC3954
Database: RegPrecise 3
Regulator family: LacI
Regulator locus tag: lse_2650
Regulog: CcpB - Listeriaceae
Regulator type: Transcription factor
Regulation mode: repressor
Size: 2 genes in 1 operons
Method: comparative genomics reconstruction; positions are relative to the first gene's start codon

Regulated operons:
- lmo2738-ccpB. Site: AAAATTGTCCGGAATATTTA at -72 (score 6.8). Genes: lmo2738 (lse_2651): Conserved hypothetical protein; ccpB (lse_2650): Predicted transcriptional regulator CcpB, LacI family.
